RHEA:40455: (25R)-3alpha,7alpha,12alpha-trihydroxy-5beta-cholestan-26-oyl-CoA = (25S)-3alpha,7alpha,12alpha-trihydroxy-5beta-cholestan-26-oyl-CoA

Left side:
- (25R)-3alpha,7alpha,12alpha-trihydroxy-5beta-cholestan-26-oyl-CoA [(25R)-3α,7α,12α-trihydroxy-5β-cholestan-26-oyl-CoA(4−)]: CHEBI:58677; formula C48H76N7O20P3S, charge -4; SMILES C[C@H](CCC[C@@H](C)[C@H]1CC[C@H]2[C@@H]3[C@H](O)C[C@@H]4C[C@H](O)CC[C@]4(C)[C@H]3C[C@H](O)[C@]12C)C(=O)SCCNC(=O)CCNC(=O)[C@H](O)C(C)(C)COP(=O)([O-])OP(=O)([O-])OC[C@H]1O[C@@H](n2cnc3c(N)ncnc32)[C@H](O)[C@@H]1OP(=O)([O-])[O-]
Right side:
- (25S)-3alpha,7alpha,12alpha-trihydroxy-5beta-cholestan-26-oyl-CoA [(25S)-3α,7α,12α-trihydroxy-5β-cholestan-26-oyl-CoA(4−)]: CHEBI:77251; formula C48H76N7O20P3S, charge -4; SMILES C[C@H](CCC[C@H](C)C(=O)SCCNC(=O)CCNC(=O)[C@H](O)C(C)(C)COP(=O)([O-])OP(=O)([O-])OC[C@H]1O[C@@H](n2cnc3c(N)ncnc32)[C@H](O)[C@@H]1OP(=O)([O-])[O-])[C@H]1CC[C@H]2[C@@H]3[C@H](O)C[C@@H]4C[C@H](O)CC[C@]4(C)[C@H]3C[C@H](O)[C@]12C
Reaction SMILES (left to right): [H][C@@]12C[C@H](O)CC[C@]1(C)[C@@]1([H])C[C@H](O)[C@@]3(C)[C@@]([H])(CC[C@]3([H])[C@]([H])(C)CCC[C@@H](C)C(=O)SCCNC(=O)CCNC(=O)[C@H](O)C(C)(C)COP(=O)([O-])OP(=O)([O-])OC[C@H]3O[C@@H](N4C=NC5=C4N=CN=C5N)[C@H](O)[C@@H]3OP(=O)([O-])[O-])[C@]1([H])[C@H](O)C2>>[H][C@@]12C[C@H](O)CC[C@]1(C)[C@@]1([H])C[C@H](O)[C@@]3(C)[C@@]([H])(CC[C@]3([H])[C@]([H])(C)CCC[C@H](C)C(=O)SCCNC(=O)CCNC(=O)[C@H](O)C(C)(C)COP(=O)([O-])OP(=O)([O-])OC[C@H]3O[C@@H](N4C=NC5=C4N=CN=C5N)[C@H](O)[C@@H]3OP(=O)([O-])[O-])[C@]1([H])[C@H](O)C2
Status: approved, chemically balanced.
Cross-references: Reactome R-HSA-192056.3

Enzymes curated in Swiss-Prot (3 proteins, 3 organisms):
- Homo sapiens (Human): AMACR, Alpha-methylacyl-CoA racemase (Q9UHK6; physiological direction left-to-right and right-to-left; experimental; PMID:10655068)
- Rattus norvegicus (Rat): Amacr, Alpha-methylacyl-CoA racemase (P70473; physiological direction left-to-right and right-to-left; experimental; PMID:8020470)
- Mus musculus (Mouse): Amacr, Alpha-methylacyl-CoA racemase (O09174; physiological direction left-to-right and right-to-left; by similarity)

Literature: PMID:10655068, PMID:8020470
